The findings in the present study
The role of C-C motif chemokine ligand 2 in the preservation of myogenic tone in the kidney microvasculature of Dahl Salt-Sensitive rats. Wenguang Feng, et al. Kidney Int. 2026 Jun;109(6). PMC13138133, F9

In SS rats, an increase in dietary salt intake produces an increase in arterial pressure, afferent arteriolar autoregulatory dysfunction, and associated kidney injury. The transcription factor, ETS-1, participates directly in hypertension-associated kidney injury and afferent autoregulatory dysfunction in SS rats [15, 16] and is activated by cyclic stretch [61]. As shown by other groups, CCR2 is the primary receptor for CCL2 [51, 77] and is active in vascular smooth muscle cells [24]. The present studies showed that the introduction of cyclic stress increases Ccr2 and Ccl2 mRNA, promoting secretion of this chemokine (CCL2), by kidney microvascular smooth muscle cells (KMSMC). Activation of CCR2 alters the vascular biology of KMSMCs during stress by promoting reduction in Notch3/MLCK/MLC pathway activity through Notch3. This effect alters KSMSC tone and autoregulation to promote hypertension-associated kidney injury. Loss of Ccl2 prevented these findings in SS rats

Candidate Homo sapiens genes, from OCR of the figure and alias matching: CCR2, CCL2, NOTCH3
